Organism: Lodderomyces elongisporus (strain ATCC 11503 / CBS 2605 / JCM 1781 / NBRC 1676 / NRRL YB-4239) (Yeast) (Saccharomyces elongisporus)

Sub-pathway: L-ornithine and N-acetyl-L-glutamate from L-glutamate and N(2)-acetyl-L-ornithine (cyclic)
Step 1 of 1: Arginine biosynthesis bifunctional protein ArgJ, mitochondrial, gene LELG_05508, UniProt A5E7B9, EC 2.3.1.35, 2.3.1.1
  N(2)-acetyl-L-ornithine + L-glutamate = N-acetyl-L-glutamate + L-ornithine [RHEA:15349]
  L-glutamate + acetyl-CoA = N-acetyl-L-glutamate + CoA + H(+) [RHEA:24292]
  Location: Mitochondrion matrix
  Evidence for the pathway: by sequence model

Sub-pathway: N(2)-acetyl-L-ornithine from L-glutamate
Step 1 of 4: Amino-acid acetyltransferase, mitochondrial, gene ARG2, UniProt A5DWN5, EC 2.3.1.1
  L-glutamate + acetyl-CoA = N-acetyl-L-glutamate + CoA + H(+) [RHEA:24292]
  Location: Mitochondrion
  Function: N-acetylglutamate synthase involved in arginine biosynthesis.
Step 1 of 4: Arginine biosynthesis bifunctional protein ArgJ, mitochondrial, gene LELG_05508, UniProt A5E7B9, EC 2.3.1.35, 2.3.1.1
  N(2)-acetyl-L-ornithine + L-glutamate = N-acetyl-L-glutamate + L-ornithine [RHEA:15349]
  L-glutamate + acetyl-CoA = N-acetyl-L-glutamate + CoA + H(+) [RHEA:24292]
  Location: Mitochondrion matrix
  Function: Catalyzes two activities which are involved in the cyclic version of arginine biosynthesis: the synthesis of acetylglutamate from glutamate and acetyl-CoA, and of ornithine by transacetylation between acetylornithine and glutamate.
  Evidence for the pathway: by sequence model

Pathway: L-arginine biosynthesis (amino-acid biosynthesis) in Lodderomyces elongisporus (strain ATCC 11503 / CBS 2605 / JCM 1781 / NBRC 1676 / NRRL YB-4239) (Yeast) (Saccharomyces elongisporus).
